UDP-N-acetyl-alpha-D-glucosamine biosynthesis in Mycobacterium sp. (strain KMS)

Class: Nucleotide-sugar biosynthesis

Sub-pathway: N-acetyl-alpha-D-glucosamine 1-phosphate from alpha-D-glucosamine 6-phosphate (route II)
Step 2 of 2: Bifunctional protein GlmU, gene glmU (Mkms_4334), UniProt A1UL17, EC 2.7.7.23, 2.3.1.157
  alpha-D-glucosamine 1-phosphate + acetyl-CoA = N-acetyl-alpha-D-glucosamine 1-phosphate + CoA + H(+) [RHEA:13725]
  N-acetyl-alpha-D-glucosamine 1-phosphate + UTP + H(+) = UDP-N-acetyl-alpha-D-glucosamine + diphosphate [RHEA:13509]
  Cofactors: Mg(2+)
  Location: Cytoplasm
  Evidence for the pathway: by sequence model

Sub-pathway: UDP-N-acetyl-alpha-D-glucosamine from N-acetyl-alpha-D-glucosamine 1-phosphate
Step 1 of 1: Bifunctional protein GlmU, gene glmU (Mkms_4334), UniProt A1UL17, EC 2.7.7.23, 2.3.1.157
  alpha-D-glucosamine 1-phosphate + acetyl-CoA = N-acetyl-alpha-D-glucosamine 1-phosphate + CoA + H(+) [RHEA:13725]
  N-acetyl-alpha-D-glucosamine 1-phosphate + UTP + H(+) = UDP-N-acetyl-alpha-D-glucosamine + diphosphate [RHEA:13509]
  Cofactors: Mg(2+)
  Location: Cytoplasm
  Function: Catalyzes the last two sequential reactions in the de novo biosynthetic pathway for UDP-N-acetylglucosamine (UDP-GlcNAc). The C-terminal domain catalyzes the transfer of acetyl group from acetyl coenzyme A to glucosamine-1-phosphate (GlcN-1-P) to produce N-acetylglucosamine-1-phosphate (GlcNAc-1-P), which is converted into UDP-GlcNAc by the transfer of uridine 5-monophosphate (from uridine 5-triphosphate), a reaction catalyzed by the N-terminal domain.
  Evidence for the pathway: by sequence model
